Automatic matches of the figure's words to Homo sapiens gene names (unchecked): CDH1, CDH2, SMAD2, BAD

Caption: hUCB-MNCs inhibit fibrosis process. (A) hUCB-MNCs inhibit the TGF - β - Smad2/3 signaling pathway; hUCB-MNCs promote the expression of E-cadherin, reduce the expression of N-cadherin, and reverse the EMT process; (B) hUCB-MNCs inhibit cell apoptosis through Akt/Bcl-2 signaling pathway; hUCB-MNCs secrete protective cytokines (SCF, IL-6, IL-10 etc.) to inhibit cell apoptosis
Paper: Functional characterization and therapeutic potential of human umbilical cord blood mononuclear cells. Yu Zhang, et al. Regen Ther. 2025 Mar;28(NA). PMC11955793, F6
Pathway figure: hUCB-MNCs inhibit fibrosis process
